Glycolysis in Photobacterium profundum (strain SS9)

Class: Carbohydrate degradation

Sub-pathway: D-glyceraldehyde 3-phosphate and glycerone phosphate from D-glucose
Step 2 of 4: Glucose-6-phosphate isomerase, gene pgi (PBPRA3328), UniProt Q6LM51, EC 5.3.1.9
  alpha-D-glucose 6-phosphate = beta-D-fructose 6-phosphate [RHEA:11816]
  Location: Cytoplasm
  Evidence for the pathway: by sequence model
Step 3 of 4: ATP-dependent 6-phosphofructokinase, gene pfkA (PBPRA0234), UniProt Q6LVK2, EC 2.7.1.11
  beta-D-fructose 6-phosphate + ATP = beta-D-fructose 1,6-bisphosphate + ADP + H(+) [RHEA:16109]
  Cofactors: Mg(2+)
  Regulation: Allosterically activated by ADP and other diphosphonucleosides, and allosterically inhibited by phosphoenolpyruvate.
  Location: Cytoplasm
  Function: Catalyzes the phosphorylation of D-fructose 6-phosphate to fructose 1,6-bisphosphate by ATP, the first committing step of glycolysis.
  Evidence for the pathway: by sequence model

Sub-pathway: pyruvate from D-glyceraldehyde 3-phosphate
Step 2 of 5: Phosphoglycerate kinase, gene pgk (PBPRA3131), UniProt P62418, EC 2.7.2.3
  (2R)-3-phosphoglycerate + ATP = (2R)-3-phospho-glyceroyl phosphate + ADP [RHEA:14801]
  Location: Cytoplasm
  Evidence for the pathway: by sequence model
Step 3 of 5: 2,3-bisphosphoglycerate-independent phosphoglycerate mutase, gene gpmI (PBPRA0224), UniProt Q6LVL2, EC 5.4.2.12
  (2R)-2-phosphoglycerate = (2R)-3-phosphoglycerate [RHEA:15901]
  Cofactors: Mn(2+)
  Function: Catalyzes the interconversion of 2-phosphoglycerate and 3-phosphoglycerate.
  Evidence for the pathway: by sequence model
Step 4 of 5: Enolase, gene eno (PBPRA3079), UniProt Q6LMT1, EC 4.2.1.11
  (2R)-2-phosphoglycerate = phosphoenolpyruvate + H2O [RHEA:10164]
  Cofactors: Mg(2+)
  Location: Cytoplasm. Secreted. Cell surface
  Evidence for the pathway: by sequence model
